Organism: Pseudomonas putida KT2440
Source: RegPrecise 3
Regulator type: Transcription factor
Size: 2 genes in 1 operons
Method: comparative genomics reconstruction; positions are relative to the first gene's start codon

Regulated operons:
Operon COG2871 (NqrF)-PF00583
  Site: AGCTGGACCA-(14)-AACTGGAGGT-(5)-TGGTCCTGGA at -11 (score 13.2)
  COG2871 (NqrF) (PP2641): iron-sulfur cluster-binding protein\NADH:ubiquinone oxidoreductase, subunit NqrF
  PF00583 (PP2640): GCN5-related N-acetyltransferase (GNAT) domain

Regulon: PP2642 regulon
Regulator family: GntR/MocR
Regulator locus tag: PP2642
Regulog: PP2642 - Pseudomonadaceae
